Organism: Homo sapiens
Type: transporter
Location: Cell membrane; Multi-pass membrane protein
General function: Involved in transporter activity
Specific function: Mediates saturable uptake of estrone sulfate, dehydroepiandrosterone sulfate and related compounds
Domains: Sugar_tr (PF00083)

Associated metabolites
Aspartame (PMID 12063169); Doxycycline (PMID 11855680); Cefalotin (PMID 11909604); Cefotaxime (PMID 11909604); Cimetidine (PMID 14978359); 5'-Hydroxypiroxicam (PMID 12063169, 12130730); Methotrexate (PMID 12130730); 4'-Hydroxydiclofenac (PMID 10660625); Oxytetracycline (PMID 11855680); Furosemide (PMID 10660625); Tetracycline (PMID 11855680); Estradiol (PMID 10660625); Phenylbutazone (PMID 12130730); Bumetanide (PMID 10660625); Salicylic acid (PMID 10660625); Ketoprofen (PMID 12130730); Minocycline (PMID 11855680); Probenecid (PMID 12023506, 12063169, 12130730, 15377641, 14978359); Novobiocin (PMID 19282394); Penicillin G (PMID 12063169, 12130730); Ceftriaxone (PMID 11909604); Cefamandole (PMID 11909604); Cefazolin (PMID 11909604); Cefoperazone (PMID 11909604); Glutaric acid (PMID 10660625); Caprylic acid (PMID 12063169)

Gene Ontology
Component: membrane part; intrinsic to membrane; integral to membrane; cell part
Function: transporter activity
Process: establishment of localization; transmembrane transport; transport

References
PMID 14702039, PMID 15489334, PMID 16554811, PMID 10660625, PMID 15291761, PMID 15102942, PMID 15576633

Protein: Solute carrier family 22 member 11 (gene SLC22A11, UniProt Q9NSA0, HMDBP02397, locus 11q13.1); also called Organic anion transporter 4